Molecular regulatory mechanism of dormant cancer cells
Dormant cancer cells and polyploid giant cancer cells: The roots of cancer recurrence and metastasis. Yuqi Jiao, et al. Clin Transl Med. 2024 Feb;14(2). PMC10870057, F1

Molecular regulatory mechanism of dormant cancer cells. Regulatory mechanisms in dormant cancer cells can be divided into two categories: intracellular and extracellular. The dormancy of cancer cells is regulated by different molecules and signalling pathways, mainly involving: P53 and cell cycle‐related proteins, TGF‐β signalling pathway, p38/MAPK signalling pathway, cell autophagy, endoplasmic reticulum (ER) stress signalling and Cdc42 GTPase cycle

Text mining of the figure suggests these Homo sapiens genes: CCL5, APC, PLK4, BDH2, CDC42, BMP7, MTOR, RGS2, PCNA
